Pathways for isoprenoid synthesis
Engineering Pseudomonas putida for isoprenoid production by manipulating endogenous and shunt pathways supplying precursors. Sofía Hernandez-Arranz, et al. Microb Cell Fact. 2019;18:152. PMC6734295, F1

Pathways for isoprenoid synthesis. The P. putida endogenous MEP pathway is shown in black. Exogenous pathways added to P. putida in this work are shown in color: shunt pathway from E. coli in green, MVA pathway from M. xanthus in blue, and lycopene pathway from P. ananatis in red. Enzymes are marked in bold
